Transcription factor: CTCF (CCCTC-binding factor)
Organism: Homo sapiens
Source: CollecTRI
Content: signed transcription factor to target gene interactions collected from curated and text-mined resources

Activated targets (69):
- ABCA2 (ATP binding cassette subfamily A member 2): DoRothEA-A; PMID 22951020
- ACVR1C (activin A receptor type 1C): DoRothEA-A; PMID 22951020
- AHCYL1 (adenosylhomocysteinase like 1): DoRothEA-A; PMID 22951020
- ANKRD46 (ankyrin repeat domain 46): DoRothEA-A; PMID 22951020
- APP (amyloid beta precursor protein): DoRothEA-A, ExTRI, NTNU curated, SIGNOR, TRRUST; PMID 10582586, 11706010, 9407128
- B4GALNT1 (beta-1,4-N-acetyl-galactosaminyltransferase 1): DoRothEA-A; PMID 22951020
- BICD2 (BICD cargo adaptor 2): DoRothEA-A; PMID 22951020
- C1R (complement C1r): DoRothEA-A; PMID 22951020
- CCL16 (C-C motif chemokine ligand 16): DoRothEA-A; PMID 22951020
- CD80 (CD80 molecule): DoRothEA-A; PMID 22951020
- CEP135 (centrosomal protein 135): DoRothEA-A; PMID 22951020
- CHRNA6 (cholinergic receptor nicotinic alpha 6 subunit): DoRothEA-A; PMID 22951020
- CIDEB (cell death inducing DFFA like effector b): DoRothEA-A; PMID 22951020
- CNIH1 (cornichon family member 1): DoRothEA-A; PMID 22951020
- COL27A1 (collagen type XXVII alpha 1 chain): DoRothEA-A; PMID 22951020
- DIP2B (DIP2 acetate--CoA ligase B (putative)): DoRothEA-A; PMID 22951020
- DMKN (dermokine): DoRothEA-A; PMID 22951020
- ELP5 (elongator acetyltransferase complex subunit 5): DoRothEA-A; PMID 22951020
- EPHB1 (EPH receptor B1): DoRothEA-A; PMID 22951020
- FBXO7 (F-box protein 7): DoRothEA-A; PMID 22951020
- GALNT6 (polypeptide N-acetylgalactosaminyltransferase 6): DoRothEA-A; PMID 22951020
- GALT (galactose-1-phosphate uridylyltransferase): DoRothEA-A; PMID 22951020
- GAS7 (growth arrest specific 7): DoRothEA-A; PMID 22951020
- GRIN3A (glutamate ionotropic receptor NMDA type subunit 3A): DoRothEA-A; PMID 22951020
- HEBP2 (heme binding protein 2): DoRothEA-A; PMID 22951020
- HMCN1 (hemicentin 1): DoRothEA-A; PMID 22951020
- HS1BP3 (HCLS1 binding protein 3): DoRothEA-A; PMID 22951020
- HSPA5 (heat shock protein family A (Hsp70) member 5): DoRothEA-A; PMID 22951020
- IFNG (interferon gamma): CytReg, GEREDB; PMID 19818655
- IL10 (interleukin 10): CytReg; PMID 19124743
- IL19 (interleukin 19): DoRothEA-A; PMID 22951020
- IL4 (interleukin 4): CytReg, ExTRI; PMID 19124743
- IL5 (interleukin 5): CytReg; PMID 19124743
- IRAK2 (interleukin 1 receptor associated kinase 2): ExTRI, NTNU curated, TRRUST; PMID 15670593
- KSR1 (kinase suppressor of ras 1): DoRothEA-A; PMID 22951020
- LPIN3 (lipin 3): DoRothEA-A; PMID 22951020
- LRRC59 (leucine rich repeat containing 59): DoRothEA-A; PMID 22951020
- MB (myoglobin): DoRothEA-A; PMID 22951020
- MCM10 (minichromosome maintenance 10 replication initiation factor): DoRothEA-A; PMID 22951020
- MGAT5B (alpha-1,6-mannosylglycoprotein 6-beta-N-acetylglucosaminyltransferase B): ExTRI, SIGNOR; PMID 21771782
- MRPL17 (mitochondrial ribosomal protein L17): DoRothEA-A; PMID 22951020
- MYD88 (MYD88 innate immune signal transduction adaptor): DoRothEA-A; PMID 22951020
- NBN (nibrin): DoRothEA-A; PMID 22951020
- NCBP3 (nuclear cap binding subunit 3): DoRothEA-A; PMID 22951020
- NES (nestin): DoRothEA-A; PMID 22951020
- NFE2L2 (NFE2 like bZIP transcription factor 2): DoRothEA-A; PMID 22951020
- PLXNB3 (plexin B3): DoRothEA-A; PMID 22951020
- PMPCB (peptidase, mitochondrial processing subunit beta): DoRothEA-A; PMID 22951020
- POMT2 (protein O-mannosyltransferase 2): DoRothEA-A; PMID 22951020
- POU1F1 (POU class 1 homeobox 1): DoRothEA-A; PMID 22951020
- PPARD (peroxisome proliferator activated receptor delta): DoRothEA-A; PMID 22951020
- PPRC1 (PPARG related coactivator 1): DoRothEA-A; PMID 22951020
- PRSS35 (serine protease 35): DoRothEA-A; PMID 22951020
- PTPA (protein phosphatase 2 phosphatase activator): DoRothEA-A; PMID 22951020
- RARRES1 (retinoic acid receptor responder 1): ExTRI, SIGNOR, TRRUST; PMID 22615834
- RBL2 (RB transcriptional corepressor like 2): ExTRI, NTNU curated, TRRUST; PMID 21325284
- RPL39L (ribosomal protein L39 like): DoRothEA-A; PMID 22951020
- RPP30 (ribonuclease P/MRP subunit p30): DoRothEA-A; PMID 22951020
- SLC13A2 (solute carrier family 13 member 2): NTNU curated; PMID 23303185
- SMIM7 (small integral membrane protein 7): DoRothEA-A; PMID 22951020
- SYT8 (synaptotagmin 8): ExTRI, NTNU curated; PMID 21336277
- TMBIM6 (transmembrane BAX inhibitor motif containing 6): DoRothEA-A; PMID 22951020
- TRAPPC6A (trafficking protein particle complex subunit 6A): DoRothEA-A; PMID 22951020
- TSFM (Ts translation elongation factor, mitochondrial): DoRothEA-A; PMID 22951020
- TSPAN16 (tetraspanin 16): DoRothEA-A; PMID 22951020
- TYSND1 (trypsin like peroxisomal matrix peptidase 1): DoRothEA-A; PMID 22951020
- ZNF20 (zinc finger protein 20): DoRothEA-A; PMID 22951020
- ZNF613 (zinc finger protein 613): DoRothEA-A; PMID 22951020
- ZNF804B (zinc finger protein 804B): DoRothEA-A; PMID 22951020

Repressed targets (13):
- CDKN1C (cyclin dependent kinase inhibitor 1C): ExTRI, NTNU curated; PMID 21304052
- IGF2 (insulin like growth factor 2): DoRothEA-A, ExTRI, GEREDB, HTRI, TRRUST; PMID 12960026, 15143173, 18458536, 20639793, 20838620, 20966046, 21536749, 21812971, 23962719, 24725430
- TNFRSF18 (TNF receptor superfamily member 18): DoRothEA-A; PMID 20219941, 22951020
- MUC5AC (mucin 5AC, oligomeric mucus/gel-forming): ExTRI, NTNU curated; PMID 23303185
- PAX6 (paired box 6): ExTRI, GEREDB, TRRUST; PMID 15096508, 15659382, 16723452, 17122106, 18224715, 21695148, 22426149, 24354619
- TERT (telomerase reverse transcriptase): DoRothEA-A, ExTRI, HTRI, NTNU curated, SIGNOR, TRRUST; PMID 1632686, 16326864, 17267411, 19806612, 19914212, 24174344
- BCL6 (BCL6 transcription repressor): ExTRI, SIGNOR, TRRUST; PMID 20733034
- CDKN2A (cyclin dependent kinase inhibitor 2A): DoRothEA-A, ExTRI, GEREDB, HTRI; PMID 12524457, 19340300, 22025288
- MUC2 (mucin 2, oligomeric mucus/gel-forming): ExTRI, NTNU curated; PMID 23303185
- IL13 (interleukin 13): CytReg; PMID 19124743
- CELSR3 (cadherin EGF LAG seven-pass G-type receptor 3): ExTRI, NTNU curated, TRRUST; PMID 25113559
- MYC (MYC proto-oncogene, bHLH transcription factor): ExTRI, NTNU curated, SIGNOR, TRRUST; PMID 10625678, 12032779, 12524457, 12897849, 1795697, 19568426, 2284094, 24725430, 8246978, 8649389, 9591631
- RUNX1 (RUNX family transcription factor 1): ExTRI, NTNU curated; PMID 24321385

Targets with no sign in the literature, counted as activated by default (65):
- CSF2 (colony stimulating factor 2): ExTRI, TRRUST; PMID 19158269, 23024272
- HLA-DQA1 (major histocompatibility complex, class II, DQ alpha 1): ExTRI; PMID 18347100
- RAD21 (RAD21 cohesin complex component): ExTRI, TRRUST; PMID 19369356, 19826084
- ANG (angiogenin): ExTRI, NTNU curated, TRRUST; PMID 24659782
- HBB (hemoglobin subunit beta): ExTRI; PMID 12885916
- COL11A2 (collagen type XI alpha 2 chain): ExTRI; PMID 18682388
- HDLBP (high density lipoprotein binding protein): ExTRI; PMID 24725430
- RB1 (RB transcriptional corepressor 1): ExTRI; PMID 17363576, 21663659
- PLCB1 (phospholipase C beta 1): ExTRI; PMID 21494683
- CTCF (CCCTC-binding factor): ExTRI; PMID 17122106, 18207574, 21912613, 22615834, 23884423, 23933634, 24613343, 9756895
- CISH (cytokine inducible SH2 containing protein): ExTRI; PMID 19129223
- POLR2F (RNA polymerase II, I and III subunit F): ExTRI; PMID 21059229
- WRAP53 (WD repeat containing antisense to TP53): ExTRI; PMID 24696455
- ATXN7 (ataxin 7): ExTRI, TRRUST; PMID 21689595
- IPO13 (importin 13): ExTRI, TRRUST; PMID 23620300
- SIX5 (SIX homeobox 5): TRRUST; PMID 11479593
- FMR1 (fragile X messenger ribonucleoprotein 1): ExTRI; PMID 23874213
- CDKN1A (cyclin dependent kinase inhibitor 1A): ExTRI, NTNU curated; PMID 21813016
- IL3 (interleukin 3): CytReg, ExTRI; PMID 19158269, 23024272
- HLA-E (major histocompatibility complex, class I, E): ExTRI; PMID 18347100, 24634495
- hsa-miR-375-3p: ExTRI; PMID 20978187
- BRCA1 (BRCA1 DNA repair associated): ExTRI, NTNU curated, TRRUST; PMID 15252835, 19466541, 24725430
- BAX (BCL2 associated X, apoptosis regulator): ExTRI; PMID 23908591
- PBXIP1 (PBX homeobox interacting protein 1): TRRUST; PMID 22187427
- GRB10 (growth factor receptor bound protein 10): GEREDB; PMID 12595547
- EGF (epidermal growth factor): ExTRI; PMID 15659382, 21912613, 22354964
- ARSI (arylsulfatase family member I): ExTRI; PMID 16426632
- CSNK2A2 (casein kinase 2 alpha 2): ExTRI; PMID 15733852
- DMPK (DM1 protein kinase): TRRUST; PMID 11479593
- DLK1 (delta like non-canonical Notch ligand 1): ExTRI; PMID 16331412
- C4B_2 (complement component 4B (Chido/Rodgers blood group), copy 2): ExTRI; PMID 9756895
- HBA2 (hemoglobin subunit alpha 2): ExTRI; PMID 16478981
- LTB (lymphotoxin beta): ExTRI; PMID 22354988
- PTPRG (protein tyrosine phosphatase receptor type G): TRRUST; PMID 21150880
- FXN (frataxin): ExTRI; PMID 19956589
- TP53 (tumor protein p53): ExTRI, GEREDB; PMID 12524457, 20101205, 20478995, 24696455
- DHPS (deoxyhypusine synthase): ExTRI; PMID 19129223
- BBC3 (BCL2 binding component 3): TRRUST; PMID 20818159
- CDH1 (cadherin 1): ExTRI; PMID 22201124
- TNF (tumor necrosis factor): ExTRI; PMID 22354988
- IL17A (interleukin 17A): ExTRI; PMID 24613343
- JUN (Jun proto-oncogene, AP-1 transcription factor subunit): ExTRI; PMID 22740398
- CTAG1B (cancer/testis antigen 1B): ExTRI; PMID 16140944, 17260018
- WT1 (WT1 transcription factor): ExTRI, TRRUST; PMID 24534946
- HCFC1R1 (host cell factor C1 regulator 1): TRRUST; PMID 22187427
- CFTR (CF transmembrane conductance regulator): DoRothEA-A, ExTRI, HTRI; PMID 19129223, 22422629
- ASAP2 (ArfGAP with SH3 domain, ankyrin repeat and PH domain 2): TRRUST; PMID 23999061
- HMOX1 (heme oxygenase 1): ExTRI, NTNU curated; PMID 22495295
- H2AZ1 (H2A.Z variant histone 1): ExTRI; PMID 22201124
- NANOG (Nanog homeobox): TRRUST; PMID 22879976
- NF1 (neurofibromin 1): ExTRI, TRRUST; PMID 21111075
- LYZ (lysozyme): ExTRI, GEREDB; PMID 10480923, 10940558
- VEGFA (vascular endothelial growth factor A): ExTRI, NTNU curated; PMID 21896759
- SMC3 (structural maintenance of chromosomes 3): ExTRI; PMID 24167291
- SIN3A (SIN3 transcription regulator family member A): ExTRI; PMID 10734189, 10961925
- MPZ (myelin protein zero): ExTRI, NTNU curated; PMID 15096508, 15659382, 17122106, 21695148, 22426149
- CD34 (CD34 molecule): ExTRI; PMID 19607874
- RASSF1 (Ras association domain family member 1): ExTRI; PMID 20877461
- AFM (afamin): ExTRI; PMID 16966320
- SLC6A4 (solute carrier family 6 member 4): TRRUST; PMID 15229244, 17360901, 21309950, 23765727
- ERVK-11 (endogenous retrovirus group K member 11): ExTRI; PMID 24659782
- CCND1 (cyclin D1): TRRUST; PMID 18625744
- PLCB4 (phospholipase C beta 4): ExTRI; PMID 21494683
- LTA (lymphotoxin alpha): ExTRI; PMID 22354988
- ETNK2 (ethanolamine kinase 2): TRRUST; PMID 18632798
